Reaction: Acetylcholine <-> Acetylcholine (SABIO-RK)

Homo sapiens: enzyme, SLC22A2 (O15244). Source: Polyspecific cation transporters mediate luminal release of acetylcholine from bronchial epithelium (PMID 15817714).
  - Acetylcholine => Acetylcholine
  - Acetylcholine => Acetylcholine; inhibited by Corticosterone
  - Acetylcholine => Acetylcholine; inhibited by Nicotine
Rattus norvegicus: enzyme, Slc22a2 (Q9R0W2). Source: Polyspecific cation transporters mediate luminal release of acetylcholine from bronchial epithelium (PMID 15817714).
  - Acetylcholine => Acetylcholine